SynGO synapse annotation of Rpl7a
GO-CAM causal activity model. Organism: Mus musculus.
Rationale: 18/5/2018 Pim rule: NAS_CPLX_1 rationale: Ribosomes are present in the axonal compartment (Fig.1, RL22 used as marker protein using the RiboTag mouse line; electron and fluorescence microscopy) and protein translation is shown to occur in this compartment (PMID:27321671). RL7A is a generally accepted constituent of the ribosome. No functions of RL7A are known independent from the ribosomal complex. Inference to term "ribosome (GO:0005840)" part_of "presynapse (GO:0098793)" is trivial. C_ref CC: SynGO ID #1681 ("presynaptic ribosome") P_inf CC: SynGO ID #629 P_inf CC additional: - Bayes et al.(2012), PMID:23071613, TableS1, prep:psd - Collins et al.(2006), PMID:16635246, consensus, prep:psd - Distler et al.(2014), PMID:25211037, Table S1, prep:synapse Complex membership: RL7A protein is a fixed member of the 60S ribosomal subunit complex. - Shown in crystal structure (PMID:28138070, see Fig.1, name: eL8) - GO annotations to "structural constituent of ribosome (GO:0003735)" (ISO and IEA). Experimental description: Briefly adult mouse brains (2-16 months, 20 animals, 10 g wet weight) were homogenized ... p. 915

Annotated activities:
1. activity of Rpl7a [PMID 16452087]
   occurs in: ribosome (part of presynapse) [PMID 16452087]

Gene products: Rpl7a